# Delcasertib
KEGG drug group DG02094

Members
  D10456  Delcasertib (USAN/INN)
  D10457  Delcasertib acetate (USAN)
